Receptor: Pth2r
Organism: Mus musculus
Protein name: Parathyroid hormone 2 receptor

Ligands in cell-cell communication lists:
- Pth2 (Tuberoinfundibular peptide of 39 residues): listed by Baccin 2020, Cain 2020, CellChatDB v2, CellTalkDB, ConnectomeDB2025, LIANA mouse consensus, NicheNet v1, OmniPath ligrecextra, Skelly 2018, Yuzwa 2016; PTH signalling; secreted signaling; KEGG: mmu04080; inferred from the human pair; stimulation; secreted ligand; curators' verdict: not expressed; PMID 17394159, 12559132, 10854439, 11159842, 11602681, 34353904, 11861531
- Pth (Parathyroid hormone): listed by Baccin 2020, CellChatDB v2, CellTalkDB, ConnectomeDB2025, LIANA mouse consensus, NicheNet v1, OmniPath ligrecextra, Skelly 2018; PTH signalling; secreted signaling; KEGG: mmu04080; inferred from the human pair; stimulation; secreted ligand; curators' verdict: not expressed; PMID 22896038, 7797535, 9482662, 11861531
- Pthlh (Parathyroid hormone-related protein): listed by Baccin 2020, Cain 2020, ConnectomeDB2025, LIANA mouse consensus, NicheNet v1, Skelly 2018; inferred from the human pair; secreted ligand; curators' verdict: not expressed; PMID 8702701
- Calm1 (Calmodulin-1): listed by Cain 2020, NicheNet v1, OmniPath ligrecextra; predicted; PMID 32196115, 15670850
- Ptrh1 (Probable peptidyl-tRNA hydrolase): listed by Cain 2020, Yuzwa 2016
- Adcyap1 (Pituitary adenylate cyclase-activating polypeptide): listed by NicheNet v1; predicted
- Adm (Pro-adrenomedullin): listed by NicheNet v1; predicted
- Adm2 (Protein ADM2): listed by NicheNet v1; predicted
- Avp (Vasopressin-neurophysin 2-copeptin): listed by NicheNet v1; predicted
- Calca (Calcitonin gene-related peptide 1): listed by NicheNet v1; predicted
- Calcb (Calcitonin gene-related peptide 2): listed by NicheNet v1; predicted
- Cga (Glycoprotein hormones alpha chain): listed by NicheNet v1; predicted
- Crh (Corticotropin-releasing hormone): listed by NicheNet v1; predicted
- Fshb (Follitropin subunit beta): listed by NicheNet v1; predicted
- Gcg (Pro-glucagon): listed by NicheNet v1; predicted
- Ghrh (Somatoliberin): listed by NicheNet v1; predicted
- Gip (Gastric inhibitory polypeptide): listed by NicheNet v1; predicted
- Iapp (Islet amyloid polypeptide): listed by NicheNet v1; predicted
- Insl3 (Insulin-like 3): listed by NicheNet v1; predicted
- Lhb (Lutropin subunit beta): listed by NicheNet v1; predicted
- Nps (Neuropeptide S): listed by NicheNet v1; predicted
- Pomc (Pro-opiomelanocortin): listed by NicheNet v1; predicted
- Q924X4: listed by OmniPath ligrecextra; stimulation; PMID 8702701
- Rln1 (Prorelaxin 1): listed by NicheNet v1; predicted
- Rln3 (Relaxin-3): listed by NicheNet v1; predicted
- Sct (Secretin): listed by NicheNet v1; predicted
- Tshb (Thyrotropin subunit beta): listed by NicheNet v1; predicted
- Vip (VIP peptides): listed by NicheNet v1; predicted